(Gal)3 (Glc)1 (GlcNAc)2 (LFuc)1 (Cer)1
KEGG glycan G05229

Properties
  Mass: 1201.1 (Cer)
  Composition: (Gal)3 (Glc)1 (GlcNAc)2 (LFuc)1 (Cer)1

Cross-references
  CCSD
  GlyTouCan: G35827XH
  JCGGDB: JCGG-STR000820
